Drug target prioritization by perturbed gene expression and network information
Drug target prioritization by perturbed gene expression and network information. Zerrin Isik, et al. Sci Rep. 2015;5:17417. PMC4663505, Figure 7

(A) The shortest paths network. The colored nodes represent deregulated genes and bold circled nodes have specific Gene Ontology annotations (e.g., angiogenesis, apoptosis). (B) The core pathway affected by the activation of PPARG. The color indicates the gene expression value of the node. An edge represents an activation or inhibition between two genes.

Automatic matches of the figure's words to Homo sapiens gene names (unchecked): LYPD3, WNT4, WT1, KLF4, IRS2, CREB1, BCL3, PLAU, PTEN, SMAD3, ADM, SPRY1, EGFR, NFKB1, PPARG, MYC, PTGES, PTGS2, JUN, TFF2, TNF, TGFB2, JAG2, PLIN2, RHOB, BAX, RHOF
